Possible Homo sapiens genes, matched automatically to the figure's text: EGF, NGF, NGFR, EGFR, ATM, ATR, MDM2, TLR4, ATF3
Possible Mus musculus genes, matched automatically to the figure's text: Egf, Ngf, Ngfr, Egfr, Atm, Atr, Mdm2, Tlr4, Atf3

Caption: (A and B) Differences in network architecture shape dynamical responses. (A) Transient activation of ERK in response to EGF is facilitated in part by negative feedback through SOS. Sustained ERK activation by NGF relies on positive feedback through PKC, which is not activated downstream of EGFR. (B) γ-radiation causes double-strand DNA breaks and leads to p53 pulses. Negative feedback through the phosphatase Wip1 attenuates the damage signal by dephosphorylating ATM and thereby controls the amplitude and duration of p53 pulses. UV radiation activates ATR kinase. The lack of negative feedback between Wip1 and ATR in the UV pathway is responsible for the difference in p53 dynamics.(C and D) Network structure selectively interprets dynamics. (C) A network of early responding gene products, such as c-Fos, are induced by activated ERK. Transient ERK activation is not sufficient to productively accumulate c-Fos, whereas sustained ERK activation leads to accumulation of c-Fos. c-Fos is phosphorylated by ERK (pFos) and leads to expression of pro-differentiation genes. Thus, the accumulation of early gene products such as c-Fos serves as a persistence detector for sustained ERK activation. (D) A gene regulatory circuit discriminates transient from persistent TLR4 signals. NF-κB and C/EBPδ form a coherent feed-forward loop to stimulate maximum expression of Il6 transcription. Attenuation of transient LPS signals is mediated by inhibition through ATF3, whereas the dramatic increase in Il6 under persistent LPS stimulation is due in part to positive feedback through autoregulation of C/EBPδ.
Paper: Encoding and Decoding Cellular Information through Signaling Dynamics. Jeremy E. Purvis, et al. Cell. ;152(5):945-956. PMC3707615, F5
Pathway figure: Encoding and Decoding Cellular Information through Signaling Dynamics
